# FLT3LG
Organism: Homo sapiens

Complexes listed under this subunit:
- FLT3LG x4 [PDB; PDB:1ete, PDB:7nbi]